atm signaling pathway

Organism: Homo sapiens
Source: BioCarta (as imported by the Pathway Interaction Database) atmpathway

Outcomes:
- protein ubiquitination: activators (+): ATR/ATRIP/ATM {active}
- apoptosis: activators (+): p53 (TP53)
- apoptosis: activators (+): TP73 {active}
- apoptosis: inhibitors (-): NF-kappa-B {form 2}
- DNA repair: activators (+): GADD45A {active}
- DNA repair: activators (+): Rad51 {active}

Steps (the source gives no order; links and order are inferred where one step's product is used by another):

Reaction 1
Reaction: c-ABL (ABL1) -> c-ABL (ABL1) {active}
Catalysed by: ATR/ATRIP/ATM {active}
Where:
  ATR/ATRIP/ATM {active} = complex of ATM, ATR, ATRIP (TREX1)
Next: step 4, step 2, step 5

Reaction 2
Reaction: JNK (MAPK8) -> JNK (MAPK8) {active}
Catalysed by: c-ABL (ABL1) {active}
Next: step 3

Reaction 3
Reaction: c-JUN -> c-JUN {active}
Takes place in: nucleus
Catalysed by: JNK (MAPK8) {active}
Next: apoptosis

Reaction 4
Reaction: TP73 -> TP73 {active}
Catalysed by: c-ABL (ABL1) {active}
Next: apoptosis

Reaction 5
Reaction: Rad51 -> Rad51 {inactive}
Catalysed by: c-ABL (ABL1) {active}

Reaction 6: Complex assembly
Reaction: BRCA1/CTIP -> CTIP (RBBP8) + BRCA1
Catalysed by: ATR/ATRIP/ATM {active}
Where:
  BRCA1/CTIP = complex of BRCA1, CTIP (RBBP8)
Next: step 7, step 8

Reaction 7
Reaction: GADD45A -> GADD45A {active}
Catalysed by: BRCA1
Next: DNA repair

Reaction 8
Reaction: Rad51 -> Rad51 {active}
Catalysed by: BRCA1
Next: DNA repair

Reaction 9
Reaction: CHK1 (CHEK1) -> CHK1 (CHEK1) {active}
Catalysed by: ATR/ATRIP/ATM {active}
Next: step 10

Reaction 10: Complex assembly
Reaction: p53/MDM2 -> p53 (TP53) {active}
Catalysed by: CHK1 (CHEK1) {active}
Where:
  p53/MDM2 = complex of MDM2, p53 (TP53)

Reaction 11
Reaction: RPA (RPA1) -> RPA (RPA1) {inactive}
Catalysed by: ATR/ATRIP/ATM {active}

Reaction 12
Reaction: CHK2 (CHEK2) -> CHK2 (CHEK2) {active}
Catalysed by: ATR/ATRIP/ATM {active}

Reaction 13
Reaction: p53 (TP53) -> p53 (TP53) {inactive}
Catalysed by: ATR/ATRIP/ATM {active}

Reaction 14: Complex assembly
Reaction: p53/MDM2 -> MDM2 {active}
Catalysed by: ATR/ATRIP/ATM {active}

Genes (17): ABL1, ATM, ATR, BRCA1, CHEK1, CHEK2, GADD45A, JUN, MAPK8, MDM2, RAD51, RBBP8, RELA, RPA1, TP53, TP73, TREX1